Class: protein

Ligands:
1. Approved drug: zoliflodacin (inhibitor; pIC50 6.8; escherichia coli)
2. BWC0977 (inhibitor, inhibition; pIC50 8.4; escherichia coli)

Target: DNA gyrase
Family: Bacterial protein targets
Subunits: DNA gyrase subunit A|DNA gyrase subunit B